RPS8: innate immunity interactions
Curated in InnateDB. Organism: Homo sapiens.

- EED interacts with RPS8 (physical association). anti bait coimmunoprecipitation, epithelial cell, prostate gland, PMID 24457600; affinity chromatography technology, PMID 24457600
- RNF2 interacts with RPS8 (physical association). anti bait coimmunoprecipitation, epithelial cell, prostate gland, PMID 24457600; affinity chromatography technology, PMID 24457600
- Ubiquitination reaction involving RPS8 and UBB (ubiquitination reaction). ubiquitinase assay, T cell, T-lymphocyte cell line, PMID 24816145
- YWHAE interacts with RPS8 (physical association). anti tag coimmunoprecipitation, epithelial cell, embryonic kidney cell line, PMID 20462248; affinity chromatography technology, PMID 20462248